Organism: Homo sapiens
Source: CancerGeneCensus, translocation partner

Members (27):
ABI1, AFDN, AFF1, AFF4, ARHGAP26, ARHGEF12, CBL, CLP1, ELL, EPS15, FNBP1, FOXO3, GAS7, GMPS, GPHN, KNL1, LASP1, MLLT1, MLLT11, MLLT3, MLLT6, NCKIPSD, SEPTIN5, SEPTIN6, SEPTIN9, SH3GL1, TET1

Category: KMT2A